Reaction: Norcraugsodine + NADPH + H+ <=> Norbelladine + NADP+
KEGG reaction R11751

## Equation
Norcraugsodine + NADPH + H+ <=> Norbelladine + NADP+

## Compounds
- NADPH (C00005, C21H30N7O17P3)
- NADP+ (C00006, C21H29N7O17P3)
- H+ (C00080, H)
- Norbelladine (C16701, C15H17NO3)
- Norcraugsodine (C21634, C15H15NO3)

## Substrate-product pairs
- Norbelladine / Norcraugsodine (RC03488)

## Pathways
- Isoquinoline alkaloid biosynthesis (map00950)
- Biosynthesis of secondary metabolites (map01110)

## Enzymes
- (EC 1.4.1.-)

## Orthologs
- noroxomaritidine/norcraugsodine reductase (NR, K22090)

## Comment
- norcraugsodine reductase
